Pathway: Pentose and glucuronate interconversions
KEGG reference pathway map00040
Class: Metabolism > Carbohydrate metabolism

Glucuronate pathway (uronate pathway) (module M00014):
1) UDP-glucose <=> UDP-glucuronate. Reaction R00286: UDP-glucose + H2O + 2 NAD+ <=> UDP-glucuronate + 2 NADH + 2 H+ [EC 1.1.1.22]. Catalysed by UDPglucose 6-dehydrogenase (UGDH, ugd, K00012). Genes: human UGDH; Arabidopsis UGD1, AT3G01010, UGD2, UGD3, UDG4; E. coli ugd.
2) UDP-glucuronate <=> beta-D-Glucuronoside. Reaction R01383: UDP-glucuronate + ROH <=> UDP + beta-D-Glucuronoside [EC 2.4.1.17]. Catalysed by glucuronosyltransferase (UGT, K00699). Genes: human UGT2B11, UGT2A1, UGT2B28, UGT1A10, UGT1A8, UGT1A7, UGT1A6, UGT1A5, UGT1A9, UGT1A4, UGT1A1, UGT1A3, UGT2A2, UGT2B4, UGT2B7, UGT2B10, UGT2B15, UGT2B17, UGT2A3.
3) beta-D-Glucuronoside => D-Glucuronate. Reaction R01478: H2O + beta-D-Glucuronoside <=> D-Glucuronate + Alcohol [EC 3.2.1.31]. Catalysed by beta-glucuronidase (uidA, GUSB, K01195); klotho (KL, K14756). Genes: human GUSB, KL; E. coli uidA.
4) D-Glucuronate <=> L-Gulonate. Reaction R01481: L-Gulonate + NADP+ <=> D-Glucuronate + NADPH + H+ [EC 1.1.1.19, 1.1.1.2]. Catalysed by alcohol dehydrogenase (NADP+) (AKR1A1, adh, K00002). Genes: human AKR1A1; budding yeast ADH7, ADH6; Arabidopsis AKR4C10, AT5G01670.
5) L-Gulonate <=> 3-Dehydro-L-gulonate. Reaction R02640: L-Gulonate + NAD+ <=> 3-Dehydro-L-gulonate + NADH + H+ [EC 1.1.1.45]. Catalysed by L-gulonate 3-dehydrogenase (CRYL1, K13247). Genes: human CRYL1.
6) 3-Dehydro-L-gulonate <=> L-Xylulose. Reaction R01905: 3-Dehydro-L-gulonate <=> L-Xylulose + CO2 [EC 4.1.1.34]. Catalysed by dehydro-L-gulonate decarboxylase (C11ORF54, BKGD, K28954). Genes: human BKGD.
7) L-Xylulose <=> Xylitol. Reaction R01904: Xylitol + NADP+ <=> L-Xylulose + NADPH + H+ [EC 1.1.1.10]. Catalysed by L-xylulose reductase (DCXR, K03331); L-xylulose reductase (LXRA, K25879); L-xylulose reductase (LXR3, K28606). Genes: human DCXR.
8) Xylitol <=> D-Xylulose. Reaction R01896: Xylitol + NAD+ <=> D-Xylulose + NADH + H+ [EC 1.1.1.14, 1.1.1.9]. Catalysed by L-iditol 2-dehydrogenase (SORD, gutB, K00008); D-xylulose reductase (K05351). Genes: human SORD; budding yeast SOR2, SOR1, XYL2; Arabidopsis AT5G51970; E. coli ydjJ.
9) D-Xylulose <=> D-Xylulose 5-phosphate. Reaction R01639: ATP + D-Xylulose <=> ADP + D-Xylulose 5-phosphate [EC 2.7.1.17]. Catalysed by xylulokinase (xylB, XYLB, K00854). Genes: human XYLB; budding yeast XKS1; Arabidopsis XK-2; E. coli xylB.

Galacturonate degradation, fungi, galacturonate => glycerol (module M00630):
1) D-Galacturonate => L-Galactonate. Reaction R07676: L-Galactonate + NADP+ <=> D-Galacturonate + NADPH + H+ [EC 1.1.1.365, 1.1.1.-]. Catalysed by D-galacturonate reductase (GAAA, K18106); D-galacturonate reductase (gar1, K19634). Alternatively: Reaction R10565: L-Galactonate + NAD+ <=> D-Galacturonate + NADH + H+ [EC 1.1.1.-]. Catalysed by D-galacturonate reductase (GAAA, K18106).
2) L-Galactonate => 2-Dehydro-3-deoxy-L-galactonate. Reaction R10532: L-Galactonate <=> 2-Dehydro-3-deoxy-L-galactonate + H2O [EC 4.2.1.146]. Catalysed by L-galactonate dehydratase (GAAB, LGD1, K18102).
3) 2-Dehydro-3-deoxy-L-galactonate => L-Glyceraldehyde. Reaction R10550: 2-Dehydro-3-deoxy-L-galactonate <=> Pyruvate + L-Glyceraldehyde [EC 4.1.2.54]. Catalysed by L-threo-3-deoxy-hexylosonate aldolase (GAAC, LGA1, K18103).
4) L-Glyceraldehyde => Glycerol. Reaction R10563: L-Glyceraldehyde + NADPH + H+ <=> Glycerol + NADP+ [EC 1.1.1.372]. Catalysed by L-glyceraldehyde reductase (GAAD, K18107).

Pectin degradation (module M00081):
1) Pectin => Pectate. Reaction R02362: Pectin + n H2O <=> n Methanol + Pectate [EC 3.1.1.11]. Catalysed by pectinesterase (K01051). Genes: Arabidopsis AT1G02810, PMEPCRA, AT1G11590, PME2, PPME1, PE11, AT2G45220, VGDH1, AT2G47550, AT3G05610, AT3G05620, AT3G06830, AT3G10720, PME3, AT3G27980, PME31, AT3G43270, AT3G47400, AT3G60730, PME38, AT4G02300, AT4G02320, ATPMEPCRB, AT4G03930, PME44, AT5G04970, AT5G07410, AT5G19730, AT5G27870, AT5G49180, AT5G51490, AT5G51500, QRT1, AT5G61680; E. coli ybhC.
2) Pectate => Digalacturonate. Reaction R02360: Pectate + H2O <=> Digalacturonate + Pectate [EC 3.2.1.15, 3.2.1.82]. Catalysed by polygalacturonase (K01184). Genes: budding yeast PGU1; Arabidopsis AT1G05650, AT1G05660, AT1G65570, PGAZAT, AT2G43860, AT2G43870, AT2G43880, AT2G43890, QRT2, AT3G15720, ADPG1, AT3G59850, AT4G32370, AT4G32375, AT4G32380, AT4G35670, AT5G14650, AT5G17200, AT5G27530, AT5G39910, AT5G44830, AT5G44840.
3) Digalacturonate => D-Galacturonate. Reaction R07413: Digalacturonate + H2O <=> 2 D-Galacturonate [EC 3.2.1.67]. Catalysed by galacturan 1,4-alpha-galacturonidase (K01213); galacturan 1,4-alpha-galacturonidase (lplD, K22933). Genes: Arabidopsis PGA4, AT3G07820, AT3G07830, AT3G07850, AT3G14040, AT4G18180, AT5G48140.

Ascorbate biosynthesis, animals, glucose-1P => ascorbate (module M00129):
1) D-Glucose 1-phosphate => UDP-glucose. Reaction R00289: UTP + D-Glucose 1-phosphate <=> Diphosphate + UDP-glucose [EC 2.7.7.64, 2.7.7.9]. Catalysed by UTP--glucose-1-phosphate uridylyltransferase (UGP2, galU, K00963); UDP-sugar pyrophosphorylase (USP, K12447); UTP---glucose-1-phosphate uridylyltransferase (cugP, K28660). Genes: human UGP2; budding yeast YHL012W, UGP1; Arabidopsis UGP1, UGP2, USP; E. coli galU, galF.
2) UDP-glucose <=> UDP-glucuronate. Reaction R00286 (UGDH), as in step 1 of module M00014.
3) UDP-glucuronate <=> beta-D-Glucuronoside. Reaction R01383 (UGT), as in step 2 of module M00014.
4) beta-D-Glucuronoside => D-Glucuronate. Reaction R01478 (uidA, KL), as in step 3 of module M00014.
5) D-Glucuronate <=> L-Gulonate. Reaction R01481 (AKR1A1), as in step 4 of module M00014.
6) L-Gulonate => L-Gulono-1,4-lactone. Reaction R02933: L-Gulono-1,4-lactone + H2O <=> L-Gulonate [EC 3.1.1.17, 3.1.1.25]. Catalysed by gluconolactonase (gnl, RGN, K01053). Genes: human RGN.
7) L-Gulono-1,4-lactone => Ascorbate. Reaction R03184: L-Gulono-1,4-lactone + Oxygen <=> L-xylo-Hexulonolactone + Hydrogen peroxide [EC 1.1.3.8]. Catalysed by L-gulonolactone oxidase (GULO, K00103). Genes: Arabidopsis GulLO1, GulLO5, GulLO2, GulLO6, GulLO3, GulLO7, GulLO4. Then: Reaction R00647: Ascorbate <=> L-xylo-Hexulonolactone [EC 1.1.3.8]. Enzyme: L-gulonolactone oxidase. Alternatively: Reaction R10053: L-Gulono-1,4-lactone + Oxygen <=> Ascorbate + Hydrogen peroxide [EC 1.1.3.8]. Catalysed by L-gulonolactone oxidase (GULO, K00103). Genes: Arabidopsis GulLO1, GulLO5, GulLO2, GulLO6, GulLO3, GulLO7, GulLO4.

Glucuronate degradation, glucuronate => pyruvate + glyceraldehyde-3P (module M00061):
1) Reaction R01482: D-Glucuronate <=> D-Fructuronate [EC 5.3.1.12]. Catalysed by glucuronate isomerase (uxaC, K01812). Genes: E. coli uxaC.
2) D-Fructuronate <=> D-Mannonate. Reaction R02454: D-Mannonate + NAD+ <=> D-Fructuronate + NADH + H+ [EC 1.1.1.57]. Catalysed by fructuronate reductase (uxuB, K00040). Genes: E. coli ydfI, uxuB.
3) D-Mannonate <=> 2-Dehydro-3-deoxy-D-gluconate. Reaction R05606: D-Mannonate <=> 2-Dehydro-3-deoxy-D-gluconate + H2O [EC 4.2.1.8]. Catalysed by mannonate dehydratase (uxuA, K01686); mannonate dehydratase (rspA, manD, K08323). Genes: E. coli uxuA, rspA.
4) 2-Dehydro-3-deoxy-D-gluconate <=> 2-Dehydro-3-deoxy-6-phospho-D-gluconate. Reaction R01541: ATP + 2-Dehydro-3-deoxy-D-gluconate <=> ADP + 2-Dehydro-3-deoxy-6-phospho-D-gluconate [EC 2.7.1.178, 2.7.1.45]. Catalysed by 2-dehydro-3-deoxygluconokinase (kdgK, K00874). Genes: E. coli kdgK.
5) 2-Dehydro-3-deoxy-6-phospho-D-gluconate <=> Pyruvate + D-Glyceraldehyde 3-phosphate. Reaction R05605: 2-Dehydro-3-deoxy-6-phospho-D-gluconate <=> D-Glyceraldehyde 3-phosphate + Pyruvate [EC 4.1.2.14, 4.1.2.55]. Catalysed by 2-dehydro-3-deoxyphosphogluconate aldolase / (4S)-4-hydroxy-2-oxoglutarate aldolase (eda, K01625); 2-dehydro-3-deoxy-phosphogluconate aldolase (dgaF, K17463). Genes: E. coli eda.

Galacturonate degradation, bacteria, galacturonate => pyruvate + glyceraldehyde-3P (module M00631):
1) Reaction R01983: D-Galacturonate <=> D-Tagaturonate [EC 5.3.1.12]. Catalysed by glucuronate isomerase (uxaC, K01812). Genes: E. coli uxaC.
2) D-Tagaturonate => D-Altronate. Reaction R02555: D-Altronate + NAD+ <=> D-Tagaturonate + NADH + H+ [EC 1.1.1.58]. Catalysed by tagaturonate reductase (uxaB, K00041). Genes: E. coli uxaB.
3) D-Altronate => 2-Dehydro-3-deoxy-D-gluconate. Reaction R01540: D-Altronate <=> 2-Dehydro-3-deoxy-D-gluconate + H2O [EC 4.2.1.7]. Catalysed by altronate hydrolase (uxaA, K01685); altronate dehydratase small subunit (uxaA1, K16849); altronate dehydratase large subunit (uxaA2, K16850). Genes: E. coli uxaA.
4) 2-Dehydro-3-deoxy-D-gluconate <=> 2-Dehydro-3-deoxy-6-phospho-D-gluconate. Reaction R01541 (kdgK), as in step 4 of module M00061.
5) 2-Dehydro-3-deoxy-6-phospho-D-gluconate <=> Pyruvate + D-Glyceraldehyde 3-phosphate. Reaction R05605 (eda, dgaF), as in step 5 of module M00061.

UDP-GlcA biosynthesis, myo-inositol => GlcA => UDP-GlcA (module M00994):
1) myo-Inositol => D-Glucuronate. Reaction R01184: myo-Inositol + Oxygen <=> D-Glucuronate + H2O [EC 1.13.99.1]. Catalysed by inositol oxygenase (MIOX, K00469). Genes: human MIOX; Arabidopsis MIOX1, MIOX2, MIOX4, MIOX5.
2) D-Glucuronate <=> D-Glucuronate 1-phosphate. Reaction R01476: ATP + D-Glucuronate <=> ADP + D-Glucuronate 1-phosphate [EC 2.7.1.43]. Catalysed by glucuronokinase (GLCAK, K16190). Genes: Arabidopsis GLCAK, AT5G14470.
3) D-Glucuronate 1-phosphate <=> UDP-glucuronate. Reaction R01381: UTP + D-Glucuronate 1-phosphate <=> Diphosphate + UDP-glucuronate [EC 2.7.7.44, 2.7.7.64]. Catalysed by UDP-sugar pyrophosphorylase (USP, K12447). Genes: Arabidopsis USP.

Further reactions:
L-Gulonate <=> D-Fructuronate. Reaction R10848: L-Gulonate + NAD+ <=> D-Fructuronate + NADH + H+ [EC 1.1.1.380]. Catalysed by L-gulonate 5-dehydrogenase (rspB, K08322). Genes: E. coli rspB.
3-Dehydro-L-gulonate <=> (4R,5S)-4,5,6-Trihydroxy-2,3-dioxohexanoate. Reaction R02637: 3-Dehydro-L-gulonate + NAD+ <=> (4R,5S)-4,5,6-Trihydroxy-2,3-dioxohexanoate + NADH + H+ [EC 1.1.1.130]. Catalysed by 3-dehydro-L-gulonate 2-dehydrogenase (dlgD, K08092). Genes: E. coli yiaK.
(4R,5S)-4,5,6-Trihydroxy-2,3-dioxohexanoate <=> L-Xylonate. Reaction R04515: (4R,5S)-4,5,6-Trihydroxy-2,3-dioxohexanoate + H2O <=> L-Xylonate + CO2 [EC 4.1.1.-].
(4R,5S)-4,5,6-Trihydroxy-2,3-dioxohexanoate <=> L-Lyxonate. Reaction R04784: (4R,5S)-4,5,6-Trihydroxy-2,3-dioxohexanoate + H2O <=> L-Lyxonate + CO2 [EC 4.1.1.-].
3-Dehydro-L-gulonate <=> (4R,5S)-4,5,6-Trihydroxy-2,3-dioxohexanoate. Reaction R02639: 3-Dehydro-L-gulonate + NADP+ <=> (4R,5S)-4,5,6-Trihydroxy-2,3-dioxohexanoate + NADPH + H+ [EC 1.1.1.130]. Catalysed by 3-dehydro-L-gulonate 2-dehydrogenase (dlgD, K08092). Genes: E. coli yiaK.
3-Dehydro-L-gulonate => 3-Dehydro-L-gulonate 6-phosphate. Reaction R07127: 3-Dehydro-L-gulonate + ATP <=> 3-Dehydro-L-gulonate 6-phosphate + ADP [EC 2.7.1.53]. Catalysed by L-xylulokinase (lyxK, K00880). Genes: E. coli lyxK.
3-Dehydro-L-gulonate 6-phosphate => L-Xylulose 5-phosphate. Reaction R07125: 3-Dehydro-L-gulonate 6-phosphate + H+ <=> L-Xylulose 5-phosphate + CO2 [EC 4.1.1.85]. Catalysed by 3-dehydro-L-gulonate-6-phosphate decarboxylase (ulaD, sgaH, K03078). Genes: E. coli sgbH, ulaD.
L-Xylulose <=> L-Xylulose 5-phosphate. Reaction R01901: ATP + L-Xylulose <=> ADP + L-Xylulose 5-phosphate [EC 2.7.1.53]. Catalysed by L-xylulokinase (lyxK, K00880). Genes: E. coli lyxK.
L-Xylulose <=> L-Xylulose 1-phosphate. Reaction R01902: ATP + L-Xylulose <=> ADP + L-Xylulose 1-phosphate [EC 2.7.1.5]. Catalysed by rhamnulokinase (rhaB, K00848). Genes: E. coli rhaB.
Reaction R01785: L-Xylulose 1-phosphate <=> Glycerone phosphate + Glycolaldehyde [EC 4.1.2.19]. Catalysed by rhamnulose-1-phosphate aldolase (rhaD, K01629). Genes: E. coli rhaD.
Reaction R01906: L-Xylulose <=> L-Lyxose [EC 5.3.1.-]. Catalysed by L-rhamnose isomerase / sugar isomerase (rhaA, K01820).
Xylitol <=> D-Xylose. Reaction R01431: Xylitol + NADP+ <=> D-Xylose + NADPH + H+ [EC 1.1.1.21, 1.1.1.307, 1.1.1.431]. Catalysed by aldehyde reductase (AKR1B, K00011); D-xylose reductase (XYL1, XYRA, K17743); D-xylose/L-arabinose reductase (NADPH) (XYRB, K26066). Genes: human AKR1B1, AKR1B15, AKR1B10; budding yeast GRE3.
D-Xylose => D-Xylonolactone. Reaction R01429: D-Xylose + NAD+ <=> D-Xylonolactone + NADH + H+ [EC 1.1.1.121, 1.1.1.175]. Catalysed by D-xylose 1-dehydrogenase (NADP+, D-xylono-1,5-lactone-forming) (xdh, K14273); D-xylose 1-dehydrogenase (xylB, K22185).
D-Xylonolactone <=> D-Xylonate. Reaction R02427: D-Xylonolactone + H2O <=> D-Xylonate [EC 3.1.1.110]. Catalysed by xylono-1,5-lactonase (xylC, K14274).
D-Xylonate <=> 2-Dehydro-3-deoxy-D-xylonate. Reaction R02429: D-Xylonate <=> 2-Dehydro-3-deoxy-D-xylonate + H2O [EC 4.2.1.82]. Catalysed by D-xylonate dehydratase (xad, K14275); xylonate dehydratase (xylD, K22186); xylonate dehydratase (yjhG, yagF, K22396). Genes: E. coli yagF, yjhG.
2-Dehydro-3-deoxy-D-xylonate <=> Pyruvate. Reaction R01782: 2-Dehydro-3-deoxy-D-xylonate <=> Pyruvate + Glycolaldehyde [EC 4.1.2.28]. Catalysed by 2-dehydro-3-deoxy-D-pentonate aldolase (yjhH, yagE, K22397). Genes: E. coli yagE, yjhH.
2-Dehydro-3-deoxy-D-xylonate => 2,5-Dioxopentanoate. Reaction R09186: 2-Dehydro-3-deoxy-D-xylonate <=> 2,5-Dioxopentanoate + H2O [EC 4.2.1.141]. Catalysed by 2-dehydro-3-deoxy-D-arabinonate dehydratase (kdaD, xacE, K14259).
2,5-Dioxopentanoate => 2-Oxoglutarate. Reaction R00264: 2,5-Dioxopentanoate + NADP+ + H2O <=> 2-Oxoglutarate + NADPH + H+ [EC 1.2.1.26, 1.2.1.3]. Catalysed by 2,5-dioxopentanoate dehydrogenase (aldH, K13877); 2,5-dioxopentanoate dehydrogenase (dopDH, K19588).
2,5-Dioxopentanoate => 2-Oxoglutarate. Reaction R11768: 2,5-Dioxopentanoate + NAD+ + H2O <=> 2-Oxoglutarate + NADH + H+ [EC 1.2.1.-]. Catalysed by alpha-ketoglutaric semialdehyde dehydrogenase (xylA, K22187).
D-Xylose => D-Xylonolactone. Reaction R01430: D-Xylose + NADP+ <=> D-Xylonolactone + NADPH + H+ [EC 1.1.1.179]. Catalysed by dihydrodiol dehydrogenase / D-xylose 1-dehydrogenase (NADP) (DHDH, K00078); D-xylose 1-dehydrogenase (NADP+, D-xylono-1,5-lactone-forming) (xdh, K14273); D-xylose 1-dehydrogenase (NADP+, D-xylono-1,5-lactone-forming) (XYD1, K28750). Genes: human DHDH.
Reaction R01432: D-Xylose <=> D-Xylulose [EC 5.3.1.5]. Catalysed by xylose isomerase (xylA, K01805). Genes: Arabidopsis AT5G57655; E. coli xylA.
Reaction R01898: D-Xylulose <=> D-Lyxose [EC 5.3.1.15]. Catalysed by D-lyxose ketol-isomerase (lyxA, K09988).
D-Xylose => Xylitol. Reaction R09477: Xylitol + NAD+ <=> D-Xylose + NADH + H+ [EC 1.1.1.307, 1.1.1.430]. Catalysed by D-xylose reductase (XYL1, XYRA, K17743). Genes: budding yeast GRE3.
Xylitol => L-Xylulose. Reaction R05831: Xylitol + NAD+ <=> L-Xylulose + NADH + H+ [EC 1.1.1.15]. Enzyme: D-iditol 2-dehydrogenase.
Xylitol => D-Xylose. Reaction R07152: Xylitol + Oxygen <=> D-Xylose + Hydrogen peroxide [EC 1.1.3.41]. Catalysed by alditol oxidase (xyoA, aldO, K00594).
D-Xylose => D-Xylono-1,4-lactone. Reaction R12643: D-Xylose + NADP+ <=> D-Xylono-1,4-lactone + NADPH + H+ [EC 1.1.1.424]. Catalysed by D-xylose 1-dehydrogenase (NADP+, D-xylono-1,4-lactone-forming) (xacA, K24442).
D-Xylono-1,4-lactone => D-Xylonate. Reaction R02428: D-Xylono-1,4-lactone + H2O <=> D-Xylonate [EC 3.1.1.68]. Catalysed by D-xylono/L-arabinono-1,4-lactonase (xacC, K24443).
Links 2-Dehydro-3-deoxy-L-galactonate and (4S)-4,6-Dihydroxy-2,5-dioxohexanoate. Reaction R11035: 2-Dehydro-3-deoxy-L-galactonate + NAD+ <=> (4S)-4,6-Dihydroxy-2,5-dioxohexanoate + NADH + H+ [EC 1.1.1.389]. Catalysed by 2-dehydro-3-deoxy-L-galactonate 5-dehydrogenase (K28749).
Pectate => D-Galacturonate. Reaction R01982: Pectate + H2O <=> D-Galacturonate + Pectate [EC 3.2.1.15, 3.2.1.67]. Catalysed by polygalacturonase (K01184); galacturan 1,4-alpha-galacturonidase (K01213). Genes: budding yeast PGU1; Arabidopsis AT1G05650, AT1G05660, AT1G65570, PGAZAT, AT2G43860, AT2G43870, AT2G43880, AT2G43890, QRT2, AT3G15720, ADPG1, AT3G59850, AT4G32370, AT4G32375, AT4G32380, AT4G35670, AT5G14650, AT5G17200, AT5G27530, AT5G39910, AT5G44830, AT5G44840, PGA4, AT3G07820, AT3G07830, AT3G07850, AT3G14040, AT4G18180, AT5G48140.
Pectate => 4-(4-Deoxy-alpha-D-gluc-4-enuronosyl)-D-galacturonate. Reaction R02361: Pectate <=> 4-(4-Deoxy-alpha-D-gluc-4-enuronosyl)-D-galacturonate + Pectate [EC 4.2.2.2, 4.2.2.9]. Catalysed by pectate lyase (pel, K01728); pectate disaccharide-lyase (pelW, K01731); pectate lyase C (pelC, K19551); pectate lyase (PLY, K22539); pectate disaccharide-lyase (pelX, K22994). Genes: Arabidopsis AT1G04680, AT1G11920, AT59, AT1G30350, AT1G67750, AT2G02720, AT3G01270, AT3G07010, AT3G09540, AT3G24230, AT3G24670, AT3G27400, AT3G53190, PMR6, AT3G55140, AT4G13210, AT4G13710, RHS14, AT4G22090, AT4G24780, AT5G04310, AT5G09280, AT5G15110, AT5G48900, AT5G55720, AT5G63180.
4-(4-Deoxy-alpha-D-gluc-4-enuronosyl)-D-galacturonate => 5-Dehydro-4-deoxy-D-glucuronate. Reaction R04382: 4-(4-Deoxy-alpha-D-gluc-4-enuronosyl)-D-galacturonate <=> 2 5-Dehydro-4-deoxy-D-glucuronate [EC 4.2.2.6]. Catalysed by oligogalacturonide lyase (ogl, K01730).
Reaction R04383: 5-Dehydro-4-deoxy-D-glucuronate <=> (4S)-4,6-Dihydroxy-2,5-dioxohexanoate [EC 5.3.1.17]. Catalysed by 4-deoxy-L-threo-5-hexosulose-uronate ketol-isomerase (kduI, K01815). Genes: E. coli kduI.
Digalacturonate => 4-Deoxy-L-threo-hex-4-enopyranuronate. Reaction R13198: Digalacturonate <=> 4-Deoxy-L-threo-hex-4-enopyranuronate + D-Galacturonate [EC 4.2.2.6]. Catalysed by oligogalacturonide lyase (ogl, K01730).
Reaction R13196: 4-Deoxy-L-threo-hex-4-enopyranuronate <=> 5-Dehydro-4-deoxy-D-glucuronate [EC 4.2.99.25]. Catalysed by unsaturated pyranuronate lyase (kdgF, K26933).
2-Dehydro-3-deoxy-D-gluconate <=> (4S)-4,6-Dihydroxy-2,5-dioxohexanoate. Reaction R01542: 2-Dehydro-3-deoxy-D-gluconate + NAD+ <=> (4S)-4,6-Dihydroxy-2,5-dioxohexanoate + NADH + H+ [EC 1.1.1.125, 1.1.1.127]. Catalysed by 2-dehydro-3-deoxy-D-gluconate 5-dehydrogenase (kduD, K00065). Genes: E. coli kduD.
Reaction R11624: D-Tagaturonate <=> D-Fructuronate [EC 5.1.2.7]. Catalysed by tagaturonate epimerase (uxaE, K21619).
D-Ribitol 5-phosphate <=> D-Ribulose 5-phosphate. Reaction R01524: D-Ribitol 5-phosphate + NAD+ <=> D-Ribulose 5-phosphate + NADH + H+ [EC 1.1.1.137]. Catalysed by ribulose-5-phosphate 2-dehydrogenase (K21680).
Reaction R01529: D-Ribulose 5-phosphate <=> D-Xylulose 5-phosphate [EC 5.1.3.1]. Catalysed by ribulose-phosphate 3-epimerase (rpe, RPE, K01783). Genes: human RPE, RPEL1; budding yeast RPE1; Arabidopsis AT1G63290, AT3G01850, RPE; E. coli rpe.
D-Ribitol 5-phosphate <=> D-Ribulose 5-phosphate. Reaction R01525: D-Ribitol 5-phosphate + NADP+ <=> D-Ribulose 5-phosphate + NADPH + H+ [EC 1.1.1.137, 1.1.1.405]. Catalysed by ribitol-5-phosphate 2-dehydrogenase (NADP+) (tarJ, K05352); ribulose-5-phosphate 2-dehydrogenase (K21680); ribitol-5-phosphate 2-dehydrogenase (NADP+) / D-ribitol-5-phosphate cytidylyltransferase (bcs1, K21681).
Reaction R01577: D-Arabinose <=> D-Ribulose [EC 5.3.1.3]. Catalysed by L-fucose/D-arabinose isomerase (fucI, K01818). Genes: E. coli fucI.
D-Ribulose <=> D-Ribulose 5-phosphate. Reaction R01526: ATP + D-Ribulose <=> ADP + D-Ribulose 5-phosphate [EC 2.7.1.16, 2.7.1.47]. Catalysed by L-ribulokinase (araB, K00853); D-ribulokinase (rbtK, FGGY, K00875); D-ribulokinase (XK1, psk, K22935); ribulokinase (K24707). Genes: human FGGY; budding yeast YDR109C; Arabidopsis AT4G30310, XK-1; E. coli araB.
D-Ribulose => D-Ribulose 1-phosphate. Reaction R12695: ATP + D-Ribulose <=> ADP + D-Ribulose 1-phosphate [EC 2.7.1.51]. Catalysed by L-fuculokinase (fucK, K00879). Genes: E. coli fucK.
Reaction R12696: D-Ribulose 1-phosphate <=> Glycerone phosphate + Glycolaldehyde [EC 4.1.2.17, 4.1.2.-]. Catalysed by L-fuculose-phosphate aldolase (fucA, K01628). Genes: E. coli fucA.
L-Arabitol <=> L-Arabinose. Reaction R01758: L-Arabitol + NAD+ <=> L-Arabinose + NADH + H+ [EC 1.1.1.21, 1.1.1.-]. Catalysed by aldehyde reductase (AKR1B, K00011); L-arabinose reductase (LARA, K25881). Genes: human AKR1B1, AKR1B15, AKR1B10.
Reaction R01761: L-Arabinose <=> L-Ribulose [EC 5.3.1.4]. Catalysed by L-arabinose isomerase (araA, K01804). Genes: E. coli araA.
L-Ribulose <=> L-Ribulose 5-phosphate. Reaction R02439: ATP + L-Ribulose <=> ADP + L-Ribulose 5-phosphate [EC 2.7.1.16]. Catalysed by L-ribulokinase (araB, K00853); ribulokinase (K24707). Genes: E. coli araB.
Reaction R03244: L-Ribulose 5-phosphate <=> L-Xylulose 5-phosphate [EC 5.1.3.22]. Catalysed by L-ribulose-5-phosphate 3-epimerase (ulaE, sgaU, K03079). Genes: E. coli sgbU, ulaE.
Reaction R05850: L-Ribulose 5-phosphate <=> D-Xylulose 5-phosphate [EC 5.1.3.4]. Catalysed by L-ribulose-5-phosphate 4-epimerase (araD, ulaF, K03077). Genes: E. coli araD, sgbE, ulaF.
L-Arabitol <=> L-Arabinose. Reaction R01759: L-Arabitol + NADP+ <=> L-Arabinose + NADPH + H+ [EC 1.1.1.21, 1.1.1.-]. Catalysed by aldehyde reductase (AKR1B, K00011); D-xylose/L-arabinose reductase (NADPH) (XYRB, K26066). Genes: human AKR1B1, AKR1B15, AKR1B10.
Ribitol => D-Ribulose. Reaction R01892: Ribitol + 2 Ferricytochrome c <=> D-Ribulose + 2 Ferrocytochrome c + 2 H+ [EC 1.1.2.2]. Enzyme: mannitol dehydrogenase (cytochrome).
Ribitol <=> D-Ribulose. Reaction R01895: Ribitol + NAD+ <=> D-Ribulose + NADH + H+ [EC 1.1.1.56]. Catalysed by ribitol 2-dehydrogenase (rbtD, K00039).
L-Arabitol <=> L-Xylulose. Reaction R01903: L-Arabitol + NAD+ <=> L-Xylulose + NADH + H+ [EC 1.1.1.12]. Catalysed by L-arabinitol 4-dehydrogenase (LADA, K25880).
L-Arabitol => L-Ribulose. Reaction R02441: L-Arabitol + NAD+ <=> L-Ribulose + NADH + H+ [EC 1.1.1.13]. Enzyme: L-arabinitol 2-dehydrogenase.
D-Ribitol 5-phosphate <=> CDP-ribitol. Reaction R02921: CTP + D-Ribitol 5-phosphate <=> Diphosphate + CDP-ribitol [EC 2.7.7.40]. Catalysed by D-ribitol-5-phosphate cytidylyltransferase (tarI, K21030); D-ribitol-5-phosphate cytidylyltransferase (ISPD, K21031); ribitol-5-phosphate 2-dehydrogenase (NADP+) / D-ribitol-5-phosphate cytidylyltransferase (bcs1, K21681). Genes: human CRPPA.
D-Arabitol <=> D-Xylulose. Reaction R05604: D-Arabitol + NAD+ <=> D-Xylulose + NADH + H+ [EC 1.1.1.11]. Catalysed by D-arabinitol 4-dehydrogenase (dalD, K00007).
D-Arabitol <=> D-Ribulose. Reaction R07134: D-Arabitol + NAD+ <=> D-Ribulose + NADH + H+ [EC 1.1.1.250]. Catalysed by D-arabinitol 2-dehydrogenase (ARD, K17738).
D-Arabitol <=> D-Xylulose. Reaction R07143: D-Arabitol + NADP+ <=> D-Xylulose + NADPH + H+ [EC 1.1.1.287]. Catalysed by D-arabinitol dehydrogenase (NADP+) (ARD1, K17818).
D-Arabitol <=> D-Ribulose. Reaction R07144: D-Arabitol + NADP+ <=> D-Ribulose + NADPH + H+ [EC 1.1.1.287]. Catalysed by D-arabinitol dehydrogenase (NADP+) (ARD1, K17818).
Links 3,6-Anhydro-alpha-L-galactopyranose and 3,6-Anhydro-L-galactonate. Reaction R10861: 3,6-Anhydro-alpha-L-galactopyranose + NAD+ + H2O <=> 3,6-Anhydro-L-galactonate + NADH + H+ [EC 1.2.1.92]. Catalysed by 3,6-anhydro-alpha-L-galactose dehydrogenase (ahgd, K20548).
Reaction R10900: 3,6-Anhydro-L-galactonate <=> 2-Dehydro-3-deoxy-L-galactonate [EC 5.5.1.25]. Catalysed by 3,6-anhydro-L-galactonate cycloisomerase (aci, K20549).
Links 3,6-Anhydro-alpha-L-galactopyranose and 3,6-Anhydro-L-galactonate. Reaction R10862: 3,6-Anhydro-alpha-L-galactopyranose + NADP+ + H2O <=> 3,6-Anhydro-L-galactonate + NADPH + H+ [EC 1.2.1.92]. Catalysed by 3,6-anhydro-alpha-L-galactose dehydrogenase (ahgd, K20548).

Modules:
Ascorbate biosynthesis, animals, glucose-1P => ascorbate (M00129)
Glucuronate degradation, glucuronate => pyruvate + glyceraldehyde-3P (M00061)
Glucuronate pathway (uronate pathway) (M00014)
Galacturonate degradation, fungi, galacturonate => glycerol (M00630)
Galacturonate degradation, bacteria, galacturonate => pyruvate + glyceraldehyde-3P (M00631)
Pectin degradation (M00081)
UDP-GlcA biosynthesis, myo-inositol => GlcA => UDP-GlcA (M00994)

Related pathways:
Glycolysis / Gluconeogenesis (map00010)
Citrate cycle (TCA cycle) (map00020)
Pentose phosphate pathway (map00030)
Galactose metabolism (map00052)
Ascorbate and aldarate metabolism (map00053)
Amino sugar and nucleotide sugar metabolism (map00520)
Glycerolipid metabolism (map00561)
Inositol phosphate metabolism (map00562)
Riboflavin metabolism (map00740)

References:
Yew WS and Gerlt JA. Utilization of L-ascorbate by Escherichia coli K-12: assignments of functions to products of the yjf-sga and yia-sgb operons. J Bacteriol 184:302-6 (2002) doi:10.1128/JB.184.1.302-306.2002
Yew WS et al. Evolution of enzymatic activities in the orotidine 5'-monophosphate decarboxylase suprafamily: enhancing the promiscuous D-arabino-hex-3-ulose 6-phosphate synthase reaction catalyzed by 3-keto-L-gulonate 6-phosphate decarboxylase. Biochemistry 44:1807-15 (2005) doi:10.1021/bi047815v
Yasueda H et al. Bacillus subtilis yckG and yckF encode two key enzymes of the ribulose monophosphate pathway used by methylotrophs, and yckH is required for their expression. J Bacteriol 181:7154-60 (1999) doi:10.1128/JB.181.23.7154-7160.1999
Ibanez E et al. Role of the yiaR and yiaS genes of Escherichia coli in metabolism of endogenously formed L-xylulose. J Bacteriol 182:4625-7 (2000) doi:10.1128/JB.182.16.4625-4627.2000
Orita I et al. The archaeon Pyrococcus horikoshii possesses a bifunctional enzyme for formaldehyde fixation via the ribulose monophosphate pathway. J Bacteriol 187:3636-42 (2005) doi:10.1128/JB.187.11.3636-3642.2005
PubMed ids linked to this entry: 10572115, 10913097, 11741871, 15697206, 15901685
